# Glycerol-3-phosphate dehydrogenase [NAD+], cytoplasmic (gene GPD1, UniProt Q5EA88, BMDBP00931) (part 1 of 47)

Organism: Bos taurus
Type: enzyme
EC: 1.1.1.8
General function: Energy production and conversion

## Pathways
Cardiolipin Biosynthesis (SMP0072032); Cardiolipin Biosynthesis CL(16:0/16:0/16:0/16:0) (SMP0077151); Cardiolipin Biosynthesis CL(16:0/16:0/16:0/16:1(9Z)) (SMP0077152); Cardiolipin Biosynthesis CL(16:0/16:0/16:0/18:0) (SMP0077153); Cardiolipin Biosynthesis CL(16:0/16:0/16:0/18:1(11Z)) (SMP0077154); Cardiolipin Biosynthesis CL(16:0/16:0/16:0/18:1(9Z)) (SMP0077155); Cardiolipin Biosynthesis CL(16:0/16:0/16:0/18:2(9Z,12Z)) (SMP0077156); Cardiolipin Biosynthesis CL(16:0/16:0/16:0/20:4(5Z,8Z,11Z,14Z)) (SMP0077157); Cardiolipin Biosynthesis CL(16:0/16:0/16:0/22:5(4Z,7Z,10Z,13Z,16Z)) (SMP0077158); Cardiolipin Biosynthesis CL(16:0/16:0/16:0/22:5(7Z,10Z,13Z,16Z,19Z)) (SMP0077159); Cardiolipin Biosynthesis CL(16:0/16:0/16:0/22:6(4Z,7Z,10Z,13Z,16Z,19Z)) (SMP0077160); Cardiolipin Biosynthesis CL(16:0/16:0/16:1(9Z)/16:0) (SMP0077161); Cardiolipin Biosynthesis CL(16:0/16:0/16:1(9Z)/16:1(9Z)) (SMP0077162); Cardiolipin Biosynthesis CL(16:0/16:0/16:1(9Z)/18:0) (SMP0077163); Cardiolipin Biosynthesis CL(16:0/16:0/16:1(9Z)/18:1(11Z)) (SMP0077164); Cardiolipin Biosynthesis CL(16:0/16:0/16:1(9Z)/18:1(9Z)) (SMP0077165); Cardiolipin Biosynthesis CL(16:0/16:0/16:1(9Z)/18:2(9Z,12Z)) (SMP0077166); Cardiolipin Biosynthesis CL(16:0/16:0/16:1(9Z)/20:4(5Z,8Z,11Z,14Z)) (SMP0077167); Cardiolipin Biosynthesis CL(16:0/16:0/16:1(9Z)/22:5(4Z,7Z,10Z,13Z,16Z)) (SMP0077168); Cardiolipin Biosynthesis CL(16:0/16:0/16:1(9Z)/22:5(7Z,10Z,13Z,16Z,19Z)) (SMP0077169); Cardiolipin Biosynthesis CL(16:0/16:0/16:1(9Z)/22:6(4Z,7Z,10Z,13Z,16Z,19Z)) (SMP0077170); Cardiolipin Biosynthesis CL(16:0/16:0/18:0/16:0) (SMP0077171); Cardiolipin Biosynthesis CL(16:0/16:0/18:0/16:1(9Z)) (SMP0077172); Cardiolipin Biosynthesis CL(16:0/16:0/18:0/18:0) (SMP0077173); Cardiolipin Biosynthesis CL(16:0/16:0/18:0/18:1(11Z)) (SMP0077174); Cardiolipin Biosynthesis CL(16:0/16:0/18:0/18:1(9Z)) (SMP0077175); Cardiolipin Biosynthesis CL(16:0/16:0/18:0/18:2(9Z,12Z)) (SMP0077176); Cardiolipin Biosynthesis CL(16:0/16:0/18:0/20:4(5Z,8Z,11Z,14Z)) (SMP0077177); Cardiolipin Biosynthesis CL(16:0/16:0/18:0/22:5(4Z,7Z,10Z,13Z,16Z)) (SMP0077178); Cardiolipin Biosynthesis CL(16:0/16:0/18:0/22:5(7Z,10Z,13Z,16Z,19Z)) (SMP0077179); Cardiolipin Biosynthesis CL(16:0/16:0/18:0/22:6(4Z,7Z,10Z,13Z,16Z,19Z)) (SMP0077180); Cardiolipin Biosynthesis CL(16:0/16:0/18:1(11Z)/16:0) (SMP0077181); Cardiolipin Biosynthesis CL(16:0/16:0/18:1(11Z)/16:1(9Z)) (SMP0077182); Cardiolipin Biosynthesis CL(16:0/16:0/18:1(11Z)/18:0) (SMP0077184); Cardiolipin Biosynthesis CL(16:0/16:0/18:1(11Z)/18:1(11Z)) (SMP0077185); Cardiolipin Biosynthesis CL(16:0/16:0/18:1(11Z)/18:1(9Z)) (SMP0077186); Cardiolipin Biosynthesis CL(16:0/16:0/18:1(11Z)/18:2(9Z,12Z)) (SMP0077187); Cardiolipin Biosynthesis CL(16:0/16:0/18:1(11Z)/20:4(5Z,8Z,11Z,14Z)) (SMP0077188); Cardiolipin Biosynthesis CL(16:0/16:0/18:1(11Z)/22:5(4Z,7Z,10Z,13Z,16Z)) (SMP0077189); Cardiolipin Biosynthesis CL(16:0/16:0/18:1(11Z)/22:5(7Z,10Z,13Z,16Z,19Z)) (SMP0077190); Cardiolipin Biosynthesis CL(16:0/16:0/18:1(11Z)/22:6(4Z,7Z,10Z,13Z,16Z,19Z)) (SMP0077191); Cardiolipin Biosynthesis CL(16:0/16:0/18:1(9Z)/16:0) (SMP0077192); Cardiolipin Biosynthesis CL(16:0/16:0/18:1(9Z)/16:1(9Z)) (SMP0077193); Cardiolipin Biosynthesis CL(16:0/16:0/18:1(9Z)/18:0) (SMP0077194); Cardiolipin Biosynthesis CL(16:0/16:0/18:1(9Z)/18:1(11Z)) (SMP0077195); Cardiolipin Biosynthesis CL(16:0/16:0/18:1(9Z)/18:1(9Z)) (SMP0077196); Cardiolipin Biosynthesis CL(16:0/16:0/18:1(9Z)/18:2(9Z,12Z)) (SMP0077197); Cardiolipin Biosynthesis CL(16:0/16:0/18:1(9Z)/20:4(5Z,8Z,11Z,14Z)) (SMP0077198); Cardiolipin Biosynthesis CL(16:0/16:0/18:1(9Z)/22:5(4Z,7Z,10Z,13Z,16Z)) (SMP0077199); Cardiolipin Biosynthesis CL(16:0/16:0/18:1(9Z)/22:5(7Z,10Z,13Z,16Z,19Z)) (SMP0077200); Cardiolipin Biosynthesis CL(16:0/16:0/18:1(9Z)/22:6(4Z,7Z,10Z,13Z,16Z,19Z)) (SMP0077201); Cardiolipin Biosynthesis CL(16:0/16:0/18:2(9Z,12Z)/16:0) (SMP0077202); Cardiolipin Biosynthesis CL(16:0/16:0/18:2(9Z,12Z)/16:1(9Z)) (SMP0077203); Cardiolipin Biosynthesis CL(16:0/16:0/18:2(9Z,12Z)/18:0) (SMP0077204); Cardiolipin Biosynthesis CL(16:0/16:0/18:2(9Z,12Z)/18:1(11Z)) (SMP0077205); Cardiolipin Biosynthesis CL(16:0/16:0/18:2(9Z,12Z)/18:1(9Z)) (SMP0077206); Cardiolipin Biosynthesis CL(16:0/16:0/18:2(9Z,12Z)/18:2(9Z,12Z)) (SMP0077207); Cardiolipin Biosynthesis CL(16:0/16:0/18:2(9Z,12Z)/20:4(5Z,8Z,11Z,14Z)) (SMP0077208); Cardiolipin Biosynthesis CL(16:0/16:0/18:2(9Z,12Z)/22:5(4Z,7Z,10Z,13Z,16Z)) (SMP0077209); Cardiolipin Biosynthesis CL(16:0/16:0/18:2(9Z,12Z)/22:5(7Z,10Z,13Z,16Z,19Z)) (SMP0077210); Cardiolipin Biosynthesis CL(16:0/16:0/18:2(9Z,12Z)/22:6(4Z,7Z,10Z,13Z,16Z,19Z)) (SMP0077211); Cardiolipin Biosynthesis CL(16:0/16:0/20:4(5Z,8Z,11Z,14Z)/16:0) (SMP0077212); Cardiolipin Biosynthesis CL(16:0/16:0/20:4(5Z,8Z,11Z,14Z)/16:1(9Z)) (SMP0077213); Cardiolipin Biosynthesis CL(16:0/16:0/20:4(5Z,8Z,11Z,14Z)/18:0) (SMP0077214); Cardiolipin Biosynthesis CL(16:0/16:0/20:4(5Z,8Z,11Z,14Z)/18:1(11Z)) (SMP0077215); Cardiolipin Biosynthesis CL(16:0/16:0/20:4(5Z,8Z,11Z,14Z)/18:1(9Z)) (SMP0077216); Cardiolipin Biosynthesis CL(16:0/16:0/20:4(5Z,8Z,11Z,14Z)/18:2(9Z,12Z)) (SMP0077217); Cardiolipin Biosynthesis CL(16:0/16:0/20:4(5Z,8Z,11Z,14Z)/20:4(5Z,8Z,11Z,14Z)) (SMP0077218); Cardiolipin Biosynthesis CL(16:0/16:0/20:4(5Z,8Z,11Z,14Z)/22:5(4Z,7Z,10Z,13Z,16Z)) (SMP0077219); Cardiolipin Biosynthesis CL(16:0/16:0/20:4(5Z,8Z,11Z,14Z)/22:5(7Z,10Z,13Z,16Z,19Z)) (SMP0077220); Cardiolipin Biosynthesis CL(16:0/16:0/20:4(5Z,8Z,11Z,14Z)/22:6(4Z,7Z,10Z,13Z,16Z,19Z)) (SMP0077221); Cardiolipin Biosynthesis CL(16:0/16:0/22:5(4Z,7Z,10Z,13Z,16Z)/16:0) (SMP0077222); Cardiolipin Biosynthesis CL(16:0/16:0/22:5(4Z,7Z,10Z,13Z,16Z)/16:1(9Z)) (SMP0077223); Cardiolipin Biosynthesis CL(16:0/16:0/22:5(4Z,7Z,10Z,13Z,16Z)/18:0) (SMP0077224); Cardiolipin Biosynthesis CL(16:0/16:0/22:5(4Z,7Z,10Z,13Z,16Z)/18:1(11Z)) (SMP0077225); Cardiolipin Biosynthesis CL(16:0/16:0/22:5(4Z,7Z,10Z,13Z,16Z)/18:1(9Z)) (SMP0077226); Cardiolipin Biosynthesis CL(16:0/16:0/22:5(4Z,7Z,10Z,13Z,16Z)/18:2(9Z,12Z)) (SMP0077227); Cardiolipin Biosynthesis CL(16:0/16:0/22:5(4Z,7Z,10Z,13Z,16Z)/20:4(5Z,8Z,11Z,14Z)) (SMP0077228); Cardiolipin Biosynthesis CL(16:0/16:0/22:5(4Z,7Z,10Z,13Z,16Z)/22:5(4Z,7Z,10Z,13Z,16Z)) (SMP0077229); Cardiolipin Biosynthesis CL(16:0/16:0/22:5(4Z,7Z,10Z,13Z,16Z)/22:5(7Z,10Z,13Z,16Z,19Z)) (SMP0077230); Cardiolipin Biosynthesis CL(16:0/16:0/22:5(4Z,7Z,10Z,13Z,16Z)/22:6(4Z,7Z,10Z,13Z,16Z,19Z)) (SMP0077231); Cardiolipin Biosynthesis CL(16:0/16:0/22:5(7Z,10Z,13Z,16Z,19Z)/16:0) (SMP0077232); Cardiolipin Biosynthesis CL(16:0/16:0/22:5(7Z,10Z,13Z,16Z,19Z)/16:1(9Z)) (SMP0077233); Cardiolipin Biosynthesis CL(16:0/16:0/22:5(7Z,10Z,13Z,16Z,19Z)/18:0) (SMP0077234); Cardiolipin Biosynthesis CL(16:0/16:0/22:5(7Z,10Z,13Z,16Z,19Z)/18:1(11Z)) (SMP0077235); Cardiolipin Biosynthesis CL(16:0/16:0/22:5(7Z,10Z,13Z,16Z,19Z)/18:1(9Z)) (SMP0077236); Cardiolipin Biosynthesis CL(16:0/16:0/22:5(7Z,10Z,13Z,16Z,19Z)/18:2(9Z,12Z)) (SMP0077237); Cardiolipin Biosynthesis CL(16:0/16:0/22:5(7Z,10Z,13Z,16Z,19Z)/20:4(5Z,8Z,11Z,14Z)) (SMP0077238); Cardiolipin Biosynthesis CL(16:0/16:0/22:5(7Z,10Z,13Z,16Z,19Z)/22:5(4Z,7Z,10Z,13Z,16Z)) (SMP0077239); Cardiolipin Biosynthesis CL(16:0/16:0/22:5(7Z,10Z,13Z,16Z,19Z)/22:5(7Z,10Z,13Z,16Z,19Z)) (SMP0077240); Cardiolipin Biosynthesis CL(16:0/16:0/22:5(7Z,10Z,13Z,16Z,19Z)/22:6(4Z,7Z,10Z,13Z,16Z,19Z)) (SMP0077241); Cardiolipin Biosynthesis CL(16:0/16:0/22:6(4Z,7Z,10Z,13Z,16Z,19Z)/16:0) (SMP0077242); Cardiolipin Biosynthesis CL(16:0/16:0/22:6(4Z,7Z,10Z,13Z,16Z,19Z)/16:1(9Z)) (SMP0077243); Cardiolipin Biosynthesis CL(16:0/16:0/22:6(4Z,7Z,10Z,13Z,16Z,19Z)/18:0) (SMP0077244); Cardiolipin Biosynthesis CL(16:0/16:0/22:6(4Z,7Z,10Z,13Z,16Z,19Z)/18:1(11Z)) (SMP0077245); Cardiolipin Biosynthesis CL(16:0/16:0/22:6(4Z,7Z,10Z,13Z,16Z,19Z)/18:1(9Z)) (SMP0077246); Cardiolipin Biosynthesis CL(16:0/16:0/22:6(4Z,7Z,10Z,13Z,16Z,19Z)/18:2(9Z,12Z)) (SMP0077247); Cardiolipin Biosynthesis CL(16:0/16:0/22:6(4Z,7Z,10Z,13Z,16Z,19Z)/20:4(5Z,8Z,11Z,14Z)) (SMP0077248); Cardiolipin Biosynthesis CL(16:0/16:0/22:6(4Z,7Z,10Z,13Z,16Z,19Z)/22:5(4Z,7Z,10Z,13Z,16Z)) (SMP0077249); Cardiolipin Biosynthesis CL(16:0/16:0/22:6(4Z,7Z,10Z,13Z,16Z,19Z)/22:5(7Z,10Z,13Z,16Z,19Z)) (SMP0077250); Cardiolipin Biosynthesis CL(16:0/16:0/22:6(4Z,7Z,10Z,13Z,16Z,19Z)/22:6(4Z,7Z,10Z,13Z,16Z,19Z)) (SMP0077251); Cardiolipin Biosynthesis CL(16:0/16:1(9Z)/16:0/16:1(9Z)) (SMP0077252); Cardiolipin Biosynthesis CL(16:0/16:1(9Z)/16:0/18:1(11Z)) (SMP0077253); Cardiolipin Biosynthesis CL(16:0/16:1(9Z)/16:0/18:1(9Z)) (SMP0077254); Cardiolipin Biosynthesis CL(16:0/16:1(9Z)/16:0/18:2(9Z,12Z)) (SMP0077255); Cardiolipin Biosynthesis CL(16:0/16:1(9Z)/16:0/20:4(5Z,8Z,11Z,14Z)) (SMP0077256); Cardiolipin Biosynthesis CL(16:0/16:1(9Z)/16:0/22:5(4Z,7Z,10Z,13Z,16Z)) (SMP0077257); Cardiolipin Biosynthesis CL(16:0/16:1(9Z)/16:0/22:5(7Z,10Z,13Z,16Z,19Z)) (SMP0077258); Cardiolipin Biosynthesis CL(16:0/16:1(9Z)/16:0/22:6(4Z,7Z,10Z,13Z,16Z,19Z)) (SMP0077259); Cardiolipin Biosynthesis CL(16:0/16:1(9Z)/16:1(9Z)/16:0) (SMP0077260); Cardiolipin Biosynthesis CL(16:0/16:1(9Z)/16:1(9Z)/16:1(9Z)) (SMP0077261); Cardiolipin Biosynthesis CL(16:0/16:1(9Z)/16:1(9Z)/18:0) (SMP0077262); Cardiolipin Biosynthesis CL(16:0/16:1(9Z)/16:1(9Z)/18:1(11Z)) (SMP0077263); Cardiolipin Biosynthesis CL(16:0/16:1(9Z)/16:1(9Z)/18:1(9Z)) (SMP0077264); Cardiolipin Biosynthesis CL(16:0/16:1(9Z)/16:1(9Z)/18:2(9Z,12Z)) (SMP0077265); Cardiolipin Biosynthesis CL(16:0/16:1(9Z)/16:1(9Z)/20:4(5Z,8Z,11Z,14Z)) (SMP0077266); Cardiolipin Biosynthesis CL(16:0/16:1(9Z)/16:1(9Z)/22:5(4Z,7Z,10Z,13Z,16Z)) (SMP0077267); Cardiolipin Biosynthesis CL(16:0/16:1(9Z)/16:1(9Z)/22:5(7Z,10Z,13Z,16Z,19Z)) (SMP0077268); Cardiolipin Biosynthesis CL(16:0/16:1(9Z)/16:1(9Z)/22:6(4Z,7Z,10Z,13Z,16Z,19Z)) (SMP0077269); Cardiolipin Biosynthesis CL(16:0/16:1(9Z)/18:0/16:0) (SMP0077270); Cardiolipin Biosynthesis CL(16:0/16:1(9Z)/18:0/16:1(9Z)) (SMP0077271); Cardiolipin Biosynthesis CL(16:0/16:1(9Z)/18:0/18:0) (SMP0077272); Cardiolipin Biosynthesis CL(16:0/16:1(9Z)/18:1(11Z)/16:0) (SMP0077273); Cardiolipin Biosynthesis CL(16:0/16:1(9Z)/18:1(11Z)/16:1(9Z)) (SMP0077274); Cardiolipin Biosynthesis CL(16:0/16:1(9Z)/18:1(11Z)/18:1(11Z)) (SMP0077275); Cardiolipin Biosynthesis CL(16:0/16:1(9Z)/18:1(11Z)/18:1(9Z)) (SMP0077276); Cardiolipin Biosynthesis CL(16:0/16:1(9Z)/18:1(9Z)/16:0) (SMP0077277); Cardiolipin Biosynthesis CL(16:0/16:1(9Z)/18:1(9Z)/16:1(9Z)) (SMP0077278); Cardiolipin Biosynthesis CL(16:0/16:1(9Z)/18:1(9Z)/18:1(11Z)) (SMP0077279); Cardiolipin Biosynthesis CL(16:0/16:1(9Z)/18:1(9Z)/18:1(9Z)) (SMP0077280); Cardiolipin Biosynthesis CL(16:0/16:1(9Z)/18:2(9Z,12Z)/16:0) (SMP0077281); Cardiolipin Biosynthesis CL(16:0/16:1(9Z)/18:2(9Z,12Z)/16:1(9Z)) (SMP0077282); Cardiolipin Biosynthesis CL(16:0/16:1(9Z)/18:2(9Z,12Z)/18:2(9Z,12Z)) (SMP0077283); Cardiolipin Biosynthesis CL(16:0/16:1(9Z)/20:4(5Z,8Z,11Z,14Z)/16:0) (SMP0077284); Cardiolipin Biosynthesis CL(16:0/16:1(9Z)/20:4(5Z,8Z,11Z,14Z)/16:1(9Z)) (SMP0077285); Cardiolipin Biosynthesis CL(16:0/16:1(9Z)/20:4(5Z,8Z,11Z,14Z)/20:4(5Z,8Z,11Z,14Z)) (SMP0077286); Cardiolipin Biosynthesis CL(16:0/16:1(9Z)/22:5(4Z,7Z,10Z,13Z,16Z)/16:0) (SMP0077287); Cardiolipin Biosynthesis CL(16:0/16:1(9Z)/22:5(4Z,7Z,10Z,13Z,16Z)/16:1(9Z)) (SMP0077288); Cardiolipin Biosynthesis CL(16:0/16:1(9Z)/22:5(4Z,7Z,10Z,13Z,16Z)/22:5(4Z,7Z,10Z,13Z,16Z)) (SMP0077289); Cardiolipin Biosynthesis CL(16:0/16:1(9Z)/22:5(4Z,7Z,10Z,13Z,16Z)/22:5(7Z,10Z,13Z,16Z,19Z)) (SMP0077290); Cardiolipin Biosynthesis CL(16:0/16:1(9Z)/22:5(7Z,10Z,13Z,16Z,19Z)/16:0) (SMP0077291); Cardiolipin Biosynthesis CL(16:0/16:1(9Z)/22:5(7Z,10Z,13Z,16Z,19Z)/16:1(9Z)) (SMP0077292); Cardiolipin Biosynthesis CL(16:0/16:1(9Z)/22:5(7Z,10Z,13Z,16Z,19Z)/22:5(4Z,7Z,10Z,13Z,16Z)) (SMP0077293); Cardiolipin Biosynthesis CL(16:0/16:1(9Z)/22:5(7Z,10Z,13Z,16Z,19Z)/22:5(7Z,10Z,13Z,16Z,19Z)) (SMP0077294); Cardiolipin Biosynthesis CL(16:0/16:1(9Z)/22:6(4Z,7Z,10Z,13Z,16Z,19Z)/16:0) (SMP0077295); Cardiolipin Biosynthesis CL(16:0/16:1(9Z)/22:6(4Z,7Z,10Z,13Z,16Z,19Z)/16:1(9Z)) (SMP0077296); Cardiolipin Biosynthesis CL(16:0/16:1(9Z)/22:6(4Z,7Z,10Z,13Z,16Z,19Z)/22:6(4Z,7Z,10Z,13Z,16Z,19Z)) (SMP0077297); Cardiolipin Biosynthesis CL(16:0/18:0/16:0/16:1(9Z)) (SMP0077298); Cardiolipin Biosynthesis CL(16:0/18:0/16:0/18:0) (SMP0077299); Cardiolipin Biosynthesis CL(16:0/18:0/16:0/18:1(11Z)) (SMP0077300); Cardiolipin Biosynthesis CL(16:0/18:0/16:0/18:1(9Z)) (SMP0077301); Cardiolipin Biosynthesis CL(16:0/18:0/16:0/18:2(9Z,12Z)) (SMP0077302); Cardiolipin Biosynthesis CL(16:0/18:0/16:0/20:4(5Z,8Z,11Z,14Z)) (SMP0077303); Cardiolipin Biosynthesis CL(16:0/18:0/16:0/22:5(4Z,7Z,10Z,13Z,16Z)) (SMP0077304); Cardiolipin Biosynthesis CL(16:0/18:0/16:0/22:5(7Z,10Z,13Z,16Z,19Z)) (SMP0077305); Cardiolipin Biosynthesis CL(16:0/18:0/16:0/22:6(4Z,7Z,10Z,13Z,16Z,19Z)) (SMP0077306); Cardiolipin Biosynthesis CL(16:0/18:0/16:1(9Z)/16:0) (SMP0077307); Cardiolipin Biosynthesis CL(16:0/18:0/16:1(9Z)/16:1(9Z)) (SMP0077308); Cardiolipin Biosynthesis CL(16:0/18:0/16:1(9Z)/18:0) (SMP0077309); Cardiolipin Biosynthesis CL(16:0/18:0/18:0/16:0) (SMP0077310); Cardiolipin Biosynthesis CL(16:0/18:0/18:0/16:1(9Z)) (SMP0077311); Cardiolipin Biosynthesis CL(16:0/18:0/18:0/18:0) (SMP0077312); Cardiolipin Biosynthesis CL(16:0/18:0/18:0/18:1(11Z)) (SMP0077313); Cardiolipin Biosynthesis CL(16:0/18:0/18:0/18:1(9Z)) (SMP0077314); Cardiolipin Biosynthesis CL(16:0/18:0/18:0/18:2(9Z,12Z)) (SMP0077315); Cardiolipin Biosynthesis CL(16:0/18:0/18:0/20:4(5Z,8Z,11Z,14Z)) (SMP0077316); Cardiolipin Biosynthesis CL(16:0/18:0/18:0/22:5(4Z,7Z,10Z,13Z,16Z)) (SMP0077317); Cardiolipin Biosynthesis CL(16:0/18:0/18:0/22:5(7Z,10Z,13Z,16Z,19Z)) (SMP0077318); Cardiolipin Biosynthesis CL(16:0/18:0/18:0/22:6(4Z,7Z,10Z,13Z,16Z,19Z)) (SMP0077319); Cardiolipin Biosynthesis CL(16:0/18:0/18:1(11Z)/16:0) (SMP0077320); Cardiolipin Biosynthesis CL(16:0/18:0/18:1(11Z)/18:0) (SMP0077321); Cardiolipin Biosynthesis CL(16:0/18:0/18:1(11Z)/18:1(11Z)) (SMP0077322); Cardiolipin Biosynthesis CL(16:0/18:0/18:1(11Z)/18:1(9Z)) (SMP0077323); Cardiolipin Biosynthesis CL(16:0/18:0/18:1(9Z)/16:0) (SMP0077324); Cardiolipin Biosynthesis CL(16:0/18:0/18:1(9Z)/18:0) (SMP0077325); Cardiolipin Biosynthesis CL(16:0/18:0/18:1(9Z)/18:1(11Z)) (SMP0077326); Cardiolipin Biosynthesis CL(16:0/18:0/18:1(9Z)/18:1(9Z)) (SMP0077327); Cardiolipin Biosynthesis CL(16:0/18:0/18:2(9Z,12Z)/16:0) (SMP0077328); Cardiolipin Biosynthesis CL(16:0/18:0/18:2(9Z,12Z)/18:0) (SMP0077329); Cardiolipin Biosynthesis CL(16:0/18:0/18:2(9Z,12Z)/18:2(9Z,12Z)) (SMP0077330); Cardiolipin Biosynthesis CL(16:0/18:0/20:4(5Z,8Z,11Z,14Z)/16:0) (SMP0077331); Cardiolipin Biosynthesis CL(16:0/18:0/20:4(5Z,8Z,11Z,14Z)/18:0) (SMP0077332); Cardiolipin Biosynthesis CL(16:0/18:0/20:4(5Z,8Z,11Z,14Z)/20:4(5Z,8Z,11Z,14Z)) (SMP0077333); Cardiolipin Biosynthesis CL(16:0/18:0/22:5(4Z,7Z,10Z,13Z,16Z)/16:0) (SMP0077334); Cardiolipin Biosynthesis CL(16:0/18:0/22:5(4Z,7Z,10Z,13Z,16Z)/18:0) (SMP0077335); Cardiolipin Biosynthesis CL(16:0/18:0/22:5(4Z,7Z,10Z,13Z,16Z)/22:5(4Z,7Z,10Z,13Z,16Z)) (SMP0077336); Cardiolipin Biosynthesis CL(16:0/18:0/22:5(4Z,7Z,10Z,13Z,16Z)/22:5(7Z,10Z,13Z,16Z,19Z)) (SMP0077337); Cardiolipin Biosynthesis CL(16:0/18:0/22:5(7Z,10Z,13Z,16Z,19Z)/16:0) (SMP0077338); Cardiolipin Biosynthesis CL(16:0/18:0/22:5(7Z,10Z,13Z,16Z,19Z)/18:0) (SMP0077339); Cardiolipin Biosynthesis CL(16:0/18:0/22:5(7Z,10Z,13Z,16Z,19Z)/22:5(4Z,7Z,10Z,13Z,16Z)) (SMP0077340); Cardiolipin Biosynthesis CL(16:0/18:0/22:5(7Z,10Z,13Z,16Z,19Z)/22:5(7Z,10Z,13Z,16Z,19Z)) (SMP0077341); Cardiolipin Biosynthesis CL(16:0/18:0/22:6(4Z,7Z,10Z,13Z,16Z,19Z)/16:0) (SMP0077342); Cardiolipin Biosynthesis CL(16:0/18:0/22:6(4Z,7Z,10Z,13Z,16Z,19Z)/18:0) (SMP0077343); Cardiolipin Biosynthesis CL(16:0/18:0/22:6(4Z,7Z,10Z,13Z,16Z,19Z)/22:6(4Z,7Z,10Z,13Z,16Z,19Z)) (SMP0077344); Cardiolipin Biosynthesis CL(16:0/18:1(11Z)/16:0/18:1(11Z)) (SMP0077345); Cardiolipin Biosynthesis CL(16:0/18:1(11Z)/16:0/18:1(9Z)) (SMP0077346); Cardiolipin Biosynthesis CL(16:0/18:1(11Z)/16:0/18:2(9Z,12Z)) (SMP0077347); Cardiolipin Biosynthesis CL(16:0/18:1(11Z)/16:0/20:4(5Z,8Z,11Z,14Z)) (SMP0077348); Cardiolipin Biosynthesis CL(16:0/18:1(11Z)/16:0/22:5(4Z,7Z,10Z,13Z,16Z)) (SMP0077349); Cardiolipin Biosynthesis CL(16:0/18:1(11Z)/16:0/22:5(7Z,10Z,13Z,16Z,19Z)) (SMP0077350); Cardiolipin Biosynthesis CL(16:0/18:1(11Z)/16:0/22:6(4Z,7Z,10Z,13Z,16Z,19Z)) (SMP0077351); Cardiolipin Biosynthesis CL(16:0/18:1(11Z)/16:1(9Z)/16:0) (SMP0077352); Cardiolipin Biosynthesis CL(16:0/18:1(11Z)/16:1(9Z)/16:1(9Z)) (SMP0077353); Cardiolipin Biosynthesis CL(16:0/18:1(11Z)/16:1(9Z)/18:1(11Z)) (SMP0077354); Cardiolipin Biosynthesis CL(16:0/18:1(11Z)/16:1(9Z)/18:1(9Z)) (SMP0077355); Cardiolipin Biosynthesis CL(16:0/18:1(11Z)/18:0/16:0) (SMP0077356); Cardiolipin Biosynthesis CL(16:0/18:1(11Z)/18:0/18:0) (SMP0077357); Cardiolipin Biosynthesis CL(16:0/18:1(11Z)/18:0/18:1(11Z)) (SMP0077358); Cardiolipin Biosynthesis CL(16:0/18:1(11Z)/18:0/18:1(9Z)) (SMP0077359); Cardiolipin Biosynthesis CL(16:0/18:1(11Z)/18:1(11Z)/16:0) (SMP0077360); Cardiolipin Biosynthesis CL(16:0/18:1(11Z)/18:1(11Z)/16:1(9Z)) (SMP0077361); Cardiolipin Biosynthesis CL(16:0/18:1(11Z)/18:1(11Z)/18:0) (SMP0077362); Cardiolipin Biosynthesis CL(16:0/18:1(11Z)/18:1(11Z)/18:1(11Z)) (SMP0077363); Cardiolipin Biosynthesis CL(16:0/18:1(11Z)/18:1(11Z)/18:1(9Z)) (SMP0077364); Cardiolipin Biosynthesis CL(16:0/18:1(11Z)/18:1(11Z)/18:2(9Z,12Z)) (SMP0077365); Cardiolipin Biosynthesis CL(16:0/18:1(11Z)/18:1(11Z)/20:4(5Z,8Z,11Z,14Z)) (SMP0077366); Cardiolipin Biosynthesis CL(16:0/18:1(11Z)/18:1(11Z)/22:5(4Z,7Z,10Z,13Z,16Z)) (SMP0077367); Cardiolipin Biosynthesis CL(16:0/18:1(11Z)/18:1(11Z)/22:5(7Z,10Z,13Z,16Z,19Z)) (SMP0077368); Cardiolipin Biosynthesis CL(16:0/18:1(11Z)/18:1(11Z)/22:6(4Z,7Z,10Z,13Z,16Z,19Z)) (SMP0077369); Cardiolipin Biosynthesis CL(16:0/18:1(11Z)/18:1(9Z)/16:0) (SMP0077370); Cardiolipin Biosynthesis CL(16:0/18:1(11Z)/18:1(9Z)/16:1(9Z)) (SMP0077371); Cardiolipin Biosynthesis CL(16:0/18:1(11Z)/18:1(9Z)/18:0) (SMP0077372); Cardiolipin Biosynthesis CL(16:0/18:1(11Z)/18:1(9Z)/18:1(11Z)) (SMP0077373); Cardiolipin Biosynthesis CL(16:0/18:1(11Z)/18:1(9Z)/18:1(9Z)) (SMP0077374); Cardiolipin Biosynthesis CL(16:0/18:1(11Z)/18:1(9Z)/18:2(9Z,12Z)) (SMP0077375); Cardiolipin Biosynthesis CL(16:0/18:1(11Z)/18:1(9Z)/20:4(5Z,8Z,11Z,14Z)) (SMP0077376); Cardiolipin Biosynthesis CL(16:0/18:1(11Z)/18:1(9Z)/22:5(4Z,7Z,10Z,13Z,16Z)) (SMP0077377); Cardiolipin Biosynthesis CL(16:0/18:1(11Z)/18:1(9Z)/22:5(7Z,10Z,13Z,16Z,19Z)) (SMP0077378); Cardiolipin Biosynthesis CL(16:0/18:1(11Z)/18:1(9Z)/22:6(4Z,7Z,10Z,13Z,16Z,19Z)) (SMP0077379); Cardiolipin Biosynthesis CL(16:0/18:1(11Z)/18:2(9Z,12Z)/16:0) (SMP0077380); Cardiolipin Biosynthesis CL(16:0/18:1(11Z)/18:2(9Z,12Z)/18:1(11Z)) (SMP0077381); Cardiolipin Biosynthesis CL(16:0/18:1(11Z)/18:2(9Z,12Z)/18:1(9Z)) (SMP0077382); Cardiolipin Biosynthesis CL(16:0/18:1(11Z)/18:2(9Z,12Z)/18:2(9Z,12Z)) (SMP0077383); Cardiolipin Biosynthesis CL(16:0/18:1(11Z)/20:4(5Z,8Z,11Z,14Z)/16:0) (SMP0077384); Cardiolipin Biosynthesis CL(16:0/18:1(11Z)/20:4(5Z,8Z,11Z,14Z)/18:1(11Z)) (SMP0077385); Cardiolipin Biosynthesis CL(16:0/18:1(11Z)/20:4(5Z,8Z,11Z,14Z)/18:1(9Z)) (SMP0077386); Cardiolipin Biosynthesis CL(16:0/18:1(11Z)/20:4(5Z,8Z,11Z,14Z)/20:4(5Z,8Z,11Z,14Z)) (SMP0077387); Cardiolipin Biosynthesis CL(16:0/18:1(11Z)/22:5(4Z,7Z,10Z,13Z,16Z)/16:0) (SMP0077388); Cardiolipin Biosynthesis CL(16:0/18:1(11Z)/22:5(4Z,7Z,10Z,13Z,16Z)/18:1(11Z)) (SMP0077389); Cardiolipin Biosynthesis CL(16:0/18:1(11Z)/22:5(4Z,7Z,10Z,13Z,16Z)/18:1(9Z)) (SMP0077390); Cardiolipin Biosynthesis CL(16:0/18:1(11Z)/22:5(4Z,7Z,10Z,13Z,16Z)/22:5(4Z,7Z,10Z,13Z,16Z)) (SMP0077391); Cardiolipin Biosynthesis CL(16:0/18:1(11Z)/22:5(4Z,7Z,10Z,13Z,16Z)/22:5(7Z,10Z,13Z,16Z,19Z)) (SMP0077392); Cardiolipin Biosynthesis CL(16:0/18:1(11Z)/22:5(7Z,10Z,13Z,16Z,19Z)/16:0) (SMP0077393); Cardiolipin Biosynthesis CL(16:0/18:1(11Z)/22:5(7Z,10Z,13Z,16Z,19Z)/18:1(11Z)) (SMP0077394); Cardiolipin Biosynthesis CL(16:0/18:1(11Z)/22:5(7Z,10Z,13Z,16Z,19Z)/18:1(9Z)) (SMP0077395); Cardiolipin Biosynthesis CL(16:0/18:1(11Z)/22:5(7Z,10Z,13Z,16Z,19Z)/22:5(4Z,7Z,10Z,13Z,16Z)) (SMP0077396); Cardiolipin Biosynthesis CL(16:0/18:1(11Z)/22:5(7Z,10Z,13Z,16Z,19Z)/22:5(7Z,10Z,13Z,16Z,19Z)) (SMP0077397); Cardiolipin Biosynthesis CL(16:0/18:1(11Z)/22:6(4Z,7Z,10Z,13Z,16Z,19Z)/16:0) (SMP0077398); Cardiolipin Biosynthesis CL(16:0/18:1(11Z)/22:6(4Z,7Z,10Z,13Z,16Z,19Z)/18:1(11Z)) (SMP0077399); Cardiolipin Biosynthesis CL(16:0/18:1(11Z)/22:6(4Z,7Z,10Z,13Z,16Z,19Z)/18:1(9Z)) (SMP0077400); Cardiolipin Biosynthesis CL(16:0/18:1(11Z)/22:6(4Z,7Z,10Z,13Z,16Z,19Z)/22:6(4Z,7Z,10Z,13Z,16Z,19Z)) (SMP0077401); Cardiolipin Biosynthesis CL(16:0/18:1(9Z)/16:0/18:1(9Z)) (SMP0077402); Cardiolipin Biosynthesis CL(16:0/18:1(9Z)/16:0/18:2(9Z,12Z)) (SMP0077403); Cardiolipin Biosynthesis CL(16:0/18:1(9Z)/16:0/20:4(5Z,8Z,11Z,14Z)) (SMP0077404); Cardiolipin Biosynthesis CL(16:0/18:1(9Z)/16:0/22:5(4Z,7Z,10Z,13Z,16Z)) (SMP0077405); Cardiolipin Biosynthesis CL(16:0/18:1(9Z)/16:0/22:5(7Z,10Z,13Z,16Z,19Z)) (SMP0077406); Cardiolipin Biosynthesis CL(16:0/18:1(9Z)/16:0/22:6(4Z,7Z,10Z,13Z,16Z,19Z)) (SMP0077407); Cardiolipin Biosynthesis CL(16:0/18:1(9Z)/16:1(9Z)/16:0) (SMP0077408); Cardiolipin Biosynthesis CL(16:0/18:1(9Z)/16:1(9Z)/16:1(9Z)) (SMP0077409); Cardiolipin Biosynthesis CL(16:0/18:1(9Z)/16:1(9Z)/18:1(11Z)) (SMP0077410); Cardiolipin Biosynthesis CL(16:0/18:1(9Z)/16:1(9Z)/18:1(9Z)) (SMP0077411); Cardiolipin Biosynthesis CL(16:0/18:1(9Z)/18:0/16:0) (SMP0077412); Cardiolipin Biosynthesis CL(16:0/18:1(9Z)/18:0/18:0) (SMP0077413); Cardiolipin Biosynthesis CL(16:0/18:1(9Z)/18:0/18:1(11Z)) (SMP0077414); Cardiolipin Biosynthesis CL(16:0/18:1(9Z)/18:0/18:1(9Z)) (SMP0077415); Cardiolipin Biosynthesis CL(16:0/18:1(9Z)/18:1(11Z)/16:0) (SMP0077416); Cardiolipin Biosynthesis CL(16:0/18:1(9Z)/18:1(11Z)/16:1(9Z)) (SMP0077417); Cardiolipin Biosynthesis CL(16:0/18:1(9Z)/18:1(11Z)/18:0) (SMP0077418); Cardiolipin Biosynthesis CL(16:0/18:1(9Z)/18:1(11Z)/18:1(11Z)) (SMP0077419); Cardiolipin Biosynthesis CL(16:0/18:1(9Z)/18:1(11Z)/18:1(9Z)) (SMP0077420); Cardiolipin Biosynthesis CL(16:0/18:1(9Z)/18:1(11Z)/18:2(9Z,12Z)) (SMP0077421); Cardiolipin Biosynthesis CL(16:0/18:1(9Z)/18:1(11Z)/20:4(5Z,8Z,11Z,14Z)) (SMP0077422); Cardiolipin Biosynthesis CL(16:0/18:1(9Z)/18:1(11Z)/22:5(4Z,7Z,10Z,13Z,16Z)) (SMP0077423); Cardiolipin Biosynthesis CL(16:0/18:1(9Z)/18:1(11Z)/22:5(7Z,10Z,13Z,16Z,19Z)) (SMP0077424); Cardiolipin Biosynthesis CL(16:0/18:1(9Z)/18:1(11Z)/22:6(4Z,7Z,10Z,13Z,16Z,19Z)) (SMP0077425); Cardiolipin Biosynthesis CL(16:0/18:1(9Z)/18:1(9Z)/16:0) (SMP0077426); Cardiolipin Biosynthesis CL(16:0/18:1(9Z)/18:1(9Z)/16:1(9Z)) (SMP0077427); Cardiolipin Biosynthesis CL(16:0/18:1(9Z)/18:1(9Z)/18:0) (SMP0077428); Cardiolipin Biosynthesis CL(16:0/18:1(9Z)/18:1(9Z)/18:1(11Z)) (SMP0077429); Cardiolipin Biosynthesis CL(16:0/18:1(9Z)/18:1(9Z)/18:1(9Z)) (SMP0077430)